A KEGG ortholog group

Functional classification
  KEGG Orthology (KO) > Not Included in Pathway or Brite > Unclassified: signaling and cellular processes > Signaling proteins

This ortholog is CLOCK-interacting protein circadian.
KEGG ortholog K27239
Symbol: CIPC

Genes in model organisms
  Drosophila melanogaster (fruit fly): Cipc

References
  Rivas GBS et al. CLOCKWORK ORANGE promotes CLOCK-CYCLE activation via the putative Drosophila ortholog of CLOCK INTERACTING PROTEIN CIRCADIAN. Curr Biol 31:4207-4218.e4 (2021) doi:10.1016/j.cub.2021.07.017
